4-nitrosodimethylaniline
Homo sapiens, Comparative Toxicogenomics Database, MeSH C008651

4-nitrosodimethylaniline results in decreased expression of protein:
- MGMT (PMID 15542103)
